Candidate Homo sapiens genes, from OCR of the figure and alias matching: CIT, WDTC1

Caption: Glucose and glutamine are critical inputs for major anabolic pathways. In proliferating cells, glucose and glutamine (highlighted in grey) are taken up from the extracellular environment and catabolized through major metabolic pathways including glycolysis, the pentose phosphate pathway (PPP) and the tricarboxylic acid (TCA) cycle to provide the reducing equivalents (purple) and high-energy carriers (ATP, red) required to synthesize major macromolecules (green). A subset of the non-essential amino acids that are synthesized from glucose and glutamine are shown. Reducing equivalents (NADH, FADH2) in the mitochondria fuel the electron transport chain and enable synthesis of ATP through oxidative phosphorylation (oxphos). TCA cycle intermediates such as citrate and oxaloacetate (OAA, converted to aspartate) likewise contribute to lipid and nucleotide biosynthesis, respectively.
Paper: Metabolic signatures of cancer cells and stem cells. Andrew M. Intlekofer, et al. Nat Metab. 2019 Feb;1(2):177-188. PMC6594714, Figure 1
Pathway figure: Glucose and glutamine are critical inputs for major anabolic pathways
